tnf/stress related signaling
Signed pathway graph from BioCarta. Organism: Homo sapiens.
Genes (14): ATF1, BAG4, CASP2, JUN, MAP3K1, MAP4K2, MAP4K4, MAPK14, MAPK8, RIPK1, TANK, TNF, TRADD, TRAF2

- TNF-alpha/TNF R1/SODD is a complex of TNF R1/SODD, TNF
- TNF-alpha/TNF R1/TRADD/RIP/RAIDD/TRAF2/TANK/Caspase 2 is a complex of TNF-alpha/TNF R1/SODD, CASP2, RIPK1, TRADD, TRAF2, TANK
- TNF-alpha/TNF R1/TRADD/RIP/RAIDD/TRAF2/TANK/Caspase 2 activates or gives rise to (+) MAP4K4; MAP4K2
- MAP4K2 activates or gives rise to (+) MAP3K1
- MAP3K1 activates or gives rise to (+) MEK3/MEK6; MKK7/MEK4; IKK2/IKK3/IKK1
- MKK7/MEK4 activates or gives rise to (+) MAPK8
- MAPK8 activates or gives rise to (+) JUN
- MEK3/MEK6 activates or gives rise to (+) MAPK14
- MAPK14 activates or gives rise to (+) ATF1
- MAP4K4 activates or gives rise to (+) IKK2/IKK3/IKK1
- BAG4 is released or formed from TNF-alpha/TNF R1/SODD, CASP2, RIPK1, TRADD, TRAF2, TANK